Mating, Filamentous Growth, and Virulence in U
Mitogen-Activated Protein Kinase Signaling in Plant-Interacting Fungi: Distinct Messages from Conserved Messengers. Louis-Philippe Hamel, et al. Plant Cell. 2012 Apr;24(4):1327-1351. PMC3398478, Figure 5

Mating, Filamentous Growth, and Virulence in U. maydis.In Ustilago, several MAPKs regulate mating by acting downstream of the pheromone receptor (see text for details). Along with cAMP signaling, MAPKs are also involved in filamentous growth and virulence. The cAMP pathway comprises heterotrimeric G proteins that function upstream of the adenylate cyclase Uac1. cAMP-dependent PKA holoenzyme works as a tetramer comprising two catalytic subunits (Adr1) and two regulatory subunits (Ubc1). When cAMP level is low, binding of regulatory subunits prevents catalytic activity. At higher cAMP levels, conformational changes allow release of catalytic subunits that enter in the nucleus. MAPK and cAMP signaling converge toward TF Prf1, which controls expression of pheromone- and virulence-induced genes. Hap2 is another MAPK substrate controlling expression of Prf1. In light of this study, previous MAPK names are depicted in parentheses. This figure has been adapted from .

Possible Homo sapiens genes, matched automatically to the figure's text: MAP3K11, TAOK1, MAP2K6, MAP2K2, PAK5, MAP3K10, PRKACB, PAK6, MAP3K20, PRKAR1A, MAP2K3, GNB5, MAP3K21, GNB3, TAOK3, NFYA, GNB4, MAP3K14, PAK4, MAP2K7, RAF1, MAPK11, PRKACG, PRKACA, MAP2K1, PAK2, PAK3, SLC2A4RG, MAPK3, CISH, MAPK8, PRF1, PRKAR1B, MAPK10, BRAF, GNB1, MAP2K4, MAP3K19, RABAC1, SLC26A5, MAPK14, GNB2, TF, TUBE1, MAP3K13, MAP2K5, MAPK9, MAPK13, UBE2D2, PRKAR2B, PAK1, MAP3K5, MAP3K9, MAP3K6, UBE2K, MAP3K8, PRKAR2A, MAP3K3, MAP3K7, MAP3K12, MAP3K4, MAP3K1, ARAF, MAPK12, TAOK2, MAP3K2, MAPK1, MAP3K15
